# BsdA regulon

Organism: Bacillus subtilis subsp. subtilis str. 168
Source: RegPrecise 3
Regulator type: Transcription factor
Regulation mode: repressor (activator)
Size: 5 genes in 2 operons
Method: comparative genomics reconstruction; positions are relative to the first gene's start codon

Regulated operons:
- bsdB-bsdC-bsdD1-bsdD2. Site: ATACCTTTTAGGTAT at -70 (score 5.8). Genes: bsdB (BSU03630): 4-hydroxybenzoate decarboxylase subunit B (EC 4.1.1.61); bsdC (BSU03640): 4-hydroxybenzoate decarboxylase C (EC 4.1.1.61); bsdD1 (BSU03651): 4-hydroxybenzoate decarboxylase D (EC 4.1.1.61); bsdD2 (BSU03652): 4-hydroxybenzoate decarboxylase D (EC 4.1.1.61).
- bsdA. Site: ATACCTAAAAGGTAT at -34 (score 5.8). Genes: bsdA (BSU03620): Transcriptional regulator of salicylic acid resistance, LysR family.

Biological process: Salicylic acid resistance
Effector: Salicylate
Regulator family: LysR
Regulator locus tag: BSU03620
Regulog: BsdA - Bacillales
